A drug

## Properties
* Formula: C6452H9926N1714O2040S54
* Exact mass: 145785.0578
* Mol weight: 145875.72
* Type: Monoclonal antibody

## Efficacy
* Osteoporosis agent, Anti-Sclerostin monoclonal antibody

## Diseases
* Osteoporosis

## Targets
* SOST

## Pathways of the targets
* Wnt signaling pathway (hsa04310)

## Class
* Musculo-skeletal system agent
* DG03232  Osteoporosis agent

Name of this drug: Romosozumab (USAN)
KEGG drug D10156
Also called: Romosozumab (genetical recombination) (JAN); Romosozumab-aqqg; Evenity (TN)

## Classification
* Anatomical Therapeutic Chemical (ATC) classification > M MUSCULO-SKELETAL SYSTEM > M05 DRUGS FOR TREATMENT OF BONE DISEASES > M05B DRUGS AFFECTING BONE STRUCTURE AND MINERALIZATION > M05BX Other drugs affecting bone structure and mineralization > M05BX06 Romosozumab
* USP drug classification > Metabolic Bone Disease Agents > Sclerostin Inhibitors > Romosozumab
* Therapeutic category of drugs in Japan > 3  Agents affecting metabolism > 39  Other agents affecting metabolism > 399  Miscellaneous > 3999  Others
* Drug groups > Musculo-skeletal system agent > DG03232  Osteoporosis agent
* Drug classes > Musculo-skeletal system agent > DG03232  Osteoporosis agent
* Target-based classification of drugs > Not elsewhere classified > Environmental information processing > Wnt signaling > SOST
* New drug approvals in the USA [br08319.html] > New molecular entities and new therapeutic biological products
* New drug approvals in Europe [br08329.html] > European public assessment reports (EPAR) authorised medicine
* New drug approvals in Japan [br08318.html] > Drugs with new active ingredients
* New drug approvals in the USA, Europe and Japan [br08328.html] > Approval dates by FDA, EMA and PMDA

## Comment
* Treatment of osteoporosis
* Therapeutic category: 3999
* ATC code: M05BX06
* Product: D10156<JP/US>

## Cross-references
* CAS: 909395-70-6
* PubChem: 135626874
